G3bp2 (MGI:MGI:2442040)
Organism: Mus musculus
Type: Gene Ontology causal activity model

Annotated activities:
- G3bp2 acts causally upstream of or within small GTPase-mediated signal transduction [PMID 9575347]